Ortholog: cyclic nucleotide gated channel beta 1
KEGG ortholog K04952
Symbol: CNGB1

Pathways:
cGMP-PKG signaling pathway (map04022)
cAMP signaling pathway (map04024)
Olfactory transduction (map04740)
Phototransduction (map04744)

Diseases:
Retinitis pigmentosa (H00527)

Functional classification:
KEGG Orthology (KO) > Brite Hierarchies > Protein families: signaling and cellular processes > Ion channels
Ion channels > Voltage-gated cation channels > Cyclic nucleotide-gated channel (CNG)

Genes in model organisms:
Homo sapiens (human): CNGB1
Mus musculus (house mouse): Cngb1
Drosophila melanogaster (fruit fly): CngB
Caenorhabditis elegans (nematode): tax-2
Rattus norvegicus (rat): Cngb1
Danio rerio (zebrafish): 141380945, cngb1a

Cross-references:
GO: 0005221
TC: 1.A.1.5.3 1.A.1.5.4 1.A.1.5.19

References:
Chen TY et al. A new subunit of the cyclic nucleotide-gated cation channel in retinal rods. Nature 362:764-7 (1993) PMID:7682292
